Fosl2: innate immunity interactions
Curated in InnateDB. Organism: Mus musculus.

Bcl11b interacts with Fosl2 (physical association; Bcl11b dna). electrophoretic mobility supershift assay, epithelial cell, embryonic kidney cell line, PMID 22983707
Fosl2 interacts with Ptgs2 (physical association; Ptgs2 dna). chromatin immunoprecipitation assay, peritoneal macrophage, peritoneum, PMID 28298526
Fosl2 interacts with Stat3 (physical association; Fosl2 dna). chromatin immunoprecipitation array, CD4-positive, alpha-beta T cell, spleen, PMID 20493732
TRIP6 physically interacts with Fosl2 (physical interaction). pull down, PMID 18535250